Gluten reactive adaptive T-cells with antigen presenting cells, co-localization leads to Innate immune response, activation
Key event relationship 3386, AOP-Wiki
Upstream event: Gluten reactive adaptive T-cells with antigen presenting cells, co-localization
Downstream event: Innate immune response, activation

Taxa (evidence): human (high)
Life stages: Juvenile (moderate), Adult (moderate), All life stages (moderate)
Sex: Male (moderate), Female (high)

Part of:
- Gluten-driven immune activation leading to celiac disease in genetically predisposed individuals (AOP 524)

Description:
A key concept within the field of immunology is that upon an infection the innate immune arm will respond immediately to combat the invading pathogen. This is achieved through so-called pattern recognition receptors that sense the presence of the pathogen, leading to various humoral and cellular responses to contain the infection (Bouziat et al 2017). Simultaneously, innate dendritic cells are activated which is a crucial step towards the development of adaptive, pathogen-specific immune responses. This concept has been verified in animal models and there is extensive evidence that this concept is valid in humans as well. Innate immune activation is thus required for the development of adaptive immune responses, such as gluten-specific T cell responses in celiac disease.A key concept within the field of immunology is that upon an infection the innate immune arm will respond immediately to combat the invading pathogen. This is achieved through so-called pattern recognition receptors that sense the presence of the pathogen, leading to various humoral and cellular responses to contain the infection. Simultaneously, innate dendritic cells are activated which is a crucial step towards the development of adaptive, pathogen-specific immune responses. This concept has been verified in animal models and there is extensive evidence that this concept is valid in humans as well. Innate immune activation is thus required for the development of adaptive immune responses, such as gluten-specific T cell responses in celiac disease.

Evidence collection:
Evidence was collected through a combination of literature searches and expert consultations. Experts contributed by reviewing drafted material asynchronously and participating in online discussions to refine the evidence base. Additionally, they provided key articles relevant to the topic, which served as a foundation for further literature searches in Scopus, PubMed, and Google Scholar. Keywords were tailored to each key event (KE) and key event relationship (KER) to ensure comprehensive coverage of relevant studies. The collected literature was systematically categorized in an Excel spreadsheet based on its relevance to specific KEs and KERs within the AOP. This approach facilitated the organization of data supporting different aspects of the pathway.

Weight of evidence:
-Petersen J, Ciacchi L, Tran MT, Loh KL, Kooy-Winkelaar Y, Croft NP, Hardy MY, Chen Z, McCluskey J, Anderson RP, Purcell AW, Tye-Din JA, Koning F, Reid HH, Rossjohn J. T cell receptor cross-reactivity between gliadin and bacterial peptides in celiac disease. Nat Struct Mol Biol. 2020 Jan;27(1):49-61. doi: 10.1038/s41594-019-0353-4. Epub 2019 Dec 23. PMID: 31873306.
- Bouziat R, Hinterleitner R, Brown JJ, Stencel-Baerenwald JE, Ikizler M, Mayassi T, Meisel M, Kim SM, Discepolo V, Pruijssers AJ, Ernest JD, Iskarpatyoti JA, Costes LM, Lawrence I, Palanski BA, Varma M, Zurenski MA, Khomandiak S, McAllister N, Aravamudhan P, Boehme KW, Hu F, Samsom JN, Reinecker HC, Kupfer SS, Guandalini S, Semrad CE, Abadie V, Khosla C, Barreiro LB, Xavier RJ, Ng A, Dermody TS, Jabri B. Reovirus infection triggers inflammatory responses to dietary antigens and development of celiac disease. Science. 2017 Apr 7;356(6333):44-50. doi: 10.1126/science.aah5298. PMID: 28386004; PMCID: PMC5506690.
- Matera M, Guandalini S. How the Microbiota May Affect Celiac Disease and What We Can Do. Nutrients. 2024 Jun 14;16(12):1882. doi: 10.3390/nu16121882. PMID: 38931237; PMCID: PMC11206804.

Biological plausibility:
In the case of celiac disease both bacterial and viral infections have been linked to disease development. Petersen et al (2020) have found that several bacterial species express proteins that encode peptides that resemble known immunogenic gluten epitopes. Moreover, they demonstrated that gluten-specific T cells isolated from celiac disease patients cross-react with such bacterial peptides. This is compatible with a model where a bacterial infection leads to innate immune activation, followed by the development of a pathogen-specific adaptive T cell response that cross-reacts with gluten, and consequently development of celiac disease. In addition, Bouziat et al (2017) observed in an animal model that reovirus infection can lead to adaptive T cell responses to dietary antigens by promoting Th1 immunity. In addition, they presented evidence supporting this concept in patients with celiac disease as well.

Empirical evidence:
This is a well known concept of immunology and also described in celiac disease (Petersen et al 2020; Bouziat et al 2017; Voisin and Abadie 2021; Matera et al 2024).

Uncertainties and inconsistencies:
Despite the evidence linking bacterial and viral infections to celiac disease development, it is extremely difficult to establish a causal relationship between these events in humans. As an animal model is lacking to confirm such relationships there remains a certain level of uncertainty. In addition, various papers have suggested that gluten itself may have innate stimulatory properties. However, a molecular mechanism through which gluten would exert such an effect has not been established. Moreover, it is unclear why such effects would manifest in only a minority of individuals.

Response-response relationship:
Co-localization of gluten reactive adaptive T cells with APC in secondary lymphoid structures does not lead to the initiation of T cell responses unless the APC are activated and loaded with the appropriate antigen which requires innate immune activation.

Time scale:
Innate immune activation is immediate upon encounter with pathogens.

Taxonomic applicability:
Celiac disease, as it is currently understood, is a human-specific autoimmune disorder. Some animal models have been developed to reproduce aspects of the disease, but celiac disease is exclusive to humans. (Marietta et al., 2011). It is particularly applicable during childhood and adulthood, as immune responses to gluten exposure are most pronounced in these life stages, with less prominent mechanisms observed in early infancy (Meresse et al., 2004; Qiao et al., 2011). While this KER applies to both sexes, it is important to note that females are more likely to be affected by celiac disease, and sex-based differences in immune response can influence clinical outcomes (Dieterich, 1997; Lundin et al., 1993).

References:
-Petersen J, Ciacchi L, Tran MT, Loh KL, Kooy-Winkelaar Y, Croft NP, Hardy MY, Chen Z, McCluskey J, Anderson RP, Purcell AW, Tye-Din JA, Koning F, Reid HH, Rossjohn J. T cell receptor cross-reactivity between gliadin and bacterial peptides in celiac disease. Nat Struct Mol Biol. 2020 Jan;27(1):49-61. doi: 10.1038/s41594-019-0353-4. Epub 2019 Dec 23. PMID: 31873306.
- Bouziat R, Hinterleitner R, Brown JJ, Stencel-Baerenwald JE, Ikizler M, Mayassi T, Meisel M, Kim SM, Discepolo V, Pruijssers AJ, Ernest JD, Iskarpatyoti JA, Costes LM, Lawrence I, Palanski BA, Varma M, Zurenski MA, Khomandiak S, McAllister N, Aravamudhan P, Boehme KW, Hu F, Samsom JN, Reinecker HC, Kupfer SS, Guandalini S, Semrad CE, Abadie V, Khosla C, Barreiro LB, Xavier RJ, Ng A, Dermody TS, Jabri B. Reovirus infection triggers inflammatory responses to dietary antigens and development of celiac disease. Science. 2017 Apr 7;356(6333):44-50. doi: 10.1126/science.aah5298. PMID: 28386004; PMCID: PMC5506690.
- Matera M, Guandalini S. How the Microbiota May Affect Celiac Disease and What We Can Do. Nutrients. 2024 Jun 14;16(12):1882. doi: 10.3390/nu16121882. PMID: 38931237; PMCID: PMC11206804.
- Voisine J, Abadie V. Interplay Between Gluten, HLA, Innate and Adaptive Immunity Orchestrates the Development of Coeliac Disease. Front Immunol. 2021 Jun 2;12:674313. doi: 10.3389/fimmu.2021.674313. PMID: 34149709; PMCID: PMC8206552.
- Meresse, B., Cerf-Bensussan, N., & Pender, S. L. (2004). The role of tissue transglutaminase in celiac disease. Current Opinion in Gastroenterology, 20(3), 269-274.
- Qiao, S. W., et al. (2011). Gluten-specific immune responses and celiac disease. Immunology and Cell Biology, 89(2), 180-187. https://doi.org/10.1038/icb.2010.80
- Dieterich, W. (1997). Celiac disease: immunopathogenesis and clinical features. Journal of Immunology, 158(7), 3244-3250.
- Lundin, K. E., et al. (1993). The role of T cells in celiac disease. Gastroenterology, 105(4), 1021-1029. https://doi.org/10.1016/0016-5085(93)90133-V